CEP63: pathway-derived functional interactions
Reactome functional interaction network. Organism: Homo sapiens.

CEP63 acts on [catalysis] RAB8A.
CEP63 is acted on by [activation] SEPTIN2.
CEP63 is acted on by [catalysis, same complex, shared input] PLK1.
CEP63 is functionally linked, without direction, to [same complex, shared input] AHI1, AJUBA, B9D1, B9D2, BORA, C2CD3, CC2D2A, CEP164, CEP83, CEP89, FBF1, HMMR, MARK4, MKS1, MZT1, MZT2A, MZT2B, NEDD1, NME7, NPHP1, NPHP4, NUMA1, RAB11A, RAB3IP, RPGRIP1L, SCLT1, TCTN1, TCTN2, TCTN3, TMEM216, TMEM67, TPX2, TTBK2, TUBG1, TUBG2, TUBGCP2, TUBGCP3, TUBGCP4, TUBGCP5, TUBGCP6.
CEP63 is functionally linked, without direction, to [same complex] ACTR1A, AKAP9, ALMS1, AURKA, CCP110, CDK1, CDK5RAP2, CEP131, CEP135, CEP152, CEP162, CEP192, CEP250, CEP290, CEP41, CEP43, CEP57, CEP70, CEP72, CEP76, CEP78, CEP97, CETN2, CKAP5, CLASP1, CNTRL, CPAP, CSNK1D, CSNK1E, DCTN1, DCTN2, DCTN3, DYNC1H1, DYNC1I2, DYNLL1, HAUS1, HAUS2, HAUS3, HAUS4, HAUS5, HAUS6, HAUS7, HAUS8, HSP90AA1, IQCB1, KIF24, MAPRE1, NDE1, NEK2, NINL, ODF2, OFD1, PAFAH1B1, PCM1, PCNT, PLK4, PPP2R1A, PRKACA, PRKAR2B, SDCCAG8, SFI1, SSNA1, TUBA1A, TUBA4A, TUBB, TUBB4A, TUBB4B, YWHAE, YWHAG.